ethyl tert-butyl ether
Rattus norvegicus, Comparative Toxicogenomics Database, MeSH C098546

Ethyl tert-butyl ether results in increased expression of protein:
- Acox1, Ces1d, Cyp1a1, Cyp2c6, Cyp2e1, Cyp2g1, Cyp3a2, Cyp3a23-3a1, Cyp4a2, Ech1, Ephx1, Fdx1, Gpx1, Gsta1, Gsta3, Gsta5, Por, Rbp4, Slc27a2, Slc27a5, Sod2, Ugdh, Ugt2b1, Ugt2b15, Uqcrc1 (PMID 24090815)

Ethyl tert-butyl ether results in increased expression of mRNA:
- Ccnd1, Cyp1a1, Cyp2b1, Cyp2b2, Cyp2c6, Cyp2e1, Cyp3a23-3a1, Ppara, Pparg, Ugt2b15 (PMID 24090815)

Ethyl tert-butyl ether results in decreased expression of mRNA:
- Ogg1, Sult1d1, Ugt1a1 (PMID 24090815)

Effects on cell and tissue processes:
- ethyl tert-butyl ether affects apoptotic process, in Liver, Hepatocytes (PMID 24090815)
- ethyl tert-butyl ether affects cell population proliferation, in Liver, Hepatocytes (PMID 24090815)
